MRK 003
Homo sapiens, Comparative Toxicogenomics Database, MeSH C523799

MRK 003 results in decreased expression of mRNA:
- ACAT2, ACSS3, AKAP7, AKR1C1, ANGPTL1, ANXA4, APOBEC3G, ARMCX2, ASB9, BASP1, BBOX1, BHLHE41, C1R, C1S, C9orf50, CASP4, CAST, CAV1, CAVIN3, CCL2, CETN2, CFI, CHST2, CNN3, CNR1, COL1A2, COL2A1, CPE, CPM, CPNE5, CPQ, CPT1C, CPVL, CTHRC1, CYB5R2, CYP2J2, CYP51A1, DHX58, DOCK8, EFEMP1, EMP1, ENOSF1, ERBB2, FAM111A, FGF13, FMOD, FN1, FRMD3, FRMD5, FRZB, FZD8, GABBR2, GALNT5, GAP43, GASK1B, GATM, GSAP, H2BC12, HEY2, HLA-B, HLA-C, HLA-DRB5, HLA-E, HOXA11-AS, HOXA4, HOXA5, HOXA7, HOXA9, HOXC9, HSD17B7, HSD17B7P2, HSPA12A, HTATIP2, IAH1, IDNK, IFI44, IFIT1, IGFBP7, IL13RA2, IL1RAP, INSYN2A, KLHDC9, LAMA4, LAMP5, LIPG, LMCD1, LMO2, LPAR1, LY96, MICA, MIR100HG, MMAB, MSMO1, MSRA, NGEF, NIBAN1, NTNG2, OLFML2A, PAPSS2, PARP8, PCDHB2, PCDHB7, PCDHGB2, PDGFRA, PDPN, PERP, PGAP4, PKIA, PLAT, PLXNA4, PPIC, PPP1R3B, PPP2R2B, PRDM13, PRRX1, PXDN, RB1, RDM1, RGS6, RPL39L, S100B, SAMD9L, SDC2, SDSL, SERP2, SMARCA2, SOD3, SORCS3, SOX2-OT, SPACA9, SPP1, SQOR, SSPN, SVIL, TCEAL7, TCF7L1, TGFBI, TIMP4, TMEM25, TNFAIP6, TNFSF12, TRIL, TRIM2, TRIP6, TSHZ3, ZIC5, ZNF671 (PMID 21169257)
- CCND1, MYC (PMID 21127729)
- DTX1, HES5 (PMID 19775282)
- HES1, HEY1 (PMID 17804716)

MRK 003 results in increased expression of mRNA:
- ABCA1, ARHGEF4, AXIN2, BBC3, BCL7A, CCND1, CDH22, COQ8A, CPLX1, CRB1, DLL1, DLL3, DSCAM, EBF3, EIF1AY, ELAVL4, EMX2, EMX2OS, GLI1, H19, KCND2, KCNK5, KCNQ2, LGR6, MFNG, MYCN, PEG3, PPARGC1B, PRKX, RPS4Y2, SACS, SERPINF1, SLC2A4, SLCO4A1, TESC (PMID 21169257)
- CDKN1B, CDKN2D (PMID 19318552)
- ASCL1 (PMID 17804716)

MRK 003 results in decreased expression of protein:
- CDC6, MCM4, MCM6 (PMID 19318552)
- NDUFA2, SOD2 (PMID 19775282)
- BCL2L1 (PMID 17804716)
- CCND1 (PMID 21127729)
- HES1 (PMID 19208345)
- MYC (PMID 17646409)
- SLC2A1 (PMID 20197467)

MRK 003 results in decreased expression of:
- HES1, HES4, HES5 (PMID 26115193)

MRK 003 results in decreased cleavage of protein:
- APP (PMID 17317574)
- NOTCH1 (PMID 17646409)

MRK 003 results in increased expression of protein:
- CDKN1B, CDKN2D (PMID 19318552)

MRK 003 results in decreased secretion of protein modified form:
- APP (PMID 17317574)

MRK 003 results in decreased phosphorylation of protein:
- BCL2 (PMID 17804716)

MRK 003 results in increased activity of protein:
- CASP3 (PMID 19775282)

MRK 003 results in increased cleavage of protein:
- PARP1 (PMID 17804716)

Interactions in context:
- MRK 003 affects the reaction [Resveratrol results in decreased phosphorylation of AKT1 protein] (PMID 21743969)
- MRK 003 affects the reaction [Resveratrol results in increased expression of BAX] (PMID 21743969)
- MRK 003 affects the reaction [Resveratrol results in increased cleavage of CASP3 protein] (PMID 21743969)
- CDKN1B results in increased susceptibility to MRK 003 (PMID 19318552)
- CDKN2D results in increased susceptibility to MRK 003 (PMID 19318552)
- [MRK 003 results in decreased expression of MYC protein] inhibits the reaction [MYC binds to CDKN2D promoter] (PMID 19318552)
- [MRK 003 results in increased expression of CDKN2D protein] which results in decreased phosphorylation of and results in increased activity of RB1 protein (PMID 19318552)
- FBXW7 gene mutant form results in decreased susceptibility to MRK 003 (PMID 17646409)
- MRK 003 inhibits the reaction [HES1 protein binds to GLI1 intron] (PMID 21169257)
- NOTCH2 inhibits the reaction [MRK 003 results in increased expression of GLI1 mRNA] (PMID 21169257)
- HES1 results in increased susceptibility to MRK 003 (PMID 19208345)
- MRK 003 inhibits the reaction [HES1 protein binds to HES1 promoter] (PMID 21169257, 21169257)
- MRK 003 inhibits the reaction [Resveratrol results in increased activity of NOTCH1] (PMID 21743969)
- NOTCH1 protein modified form inhibits the reaction [MRK 003 results in decreased phosphorylation of and results in increased activity of RB1 protein] (PMID 19318552)
- NOTCH3 protein modified form results in decreased susceptibility to MRK 003 (PMID 21994468)
- NOTCH3 results in increased susceptibility to MRK 003 (PMID 17804716)
- 2-bromo-12,13-dihydro-5-indolo(2,3-a)pyrrolo(3,4-c)carbazole-5,7(6H)-dione promotes the reaction [MRK 003 results in decreased phosphorylation of and results in increased activity of RB1 protein] (PMID 19318552)
- MRK 003 results in decreased phosphorylation of and results in increased activity of RB1 protein (PMID 19318552)
- MRK 003 inhibits the reaction [Resveratrol results in increased expression of TP53] (PMID 21743969)

Effects on cell and tissue processes:
- (+)-JQ1 compound inhibits the reaction [MRK 003 results in increased apoptotic process], in Brain, Cell Line, Tumor (PMID 26115193)
- MRK 003 results in increased apoptotic process, in Brain, Cell Line, Tumor (PMID 26115193)
- [MRK 003 co-treated with (+)-JQ1 compound] results in decreased cell population proliferation, in Brain, Cell Line, Tumor (PMID 26115193)
- MRK 003 results in decreased cell population proliferation, in Brain, Cell Line, Tumor (PMID 26115193)
